Alprenolol
Mus musculus, Comparative Toxicogenomics Database, MeSH D000526

Alprenolol results in increased expression of mRNA:
- Mir125a, Mir125b-1, Mir150, Mir214 (PMID 24334028)
- Nppa (PMID 12721106)

Alprenolol results in increased phosphorylation of protein:
- Mapk1, Mapk3 (PMID 18787115)

Interactions in context:
- Alprenolol inhibits the reaction [ADRB2 results in decreased susceptibility to Histamine] (PMID 12198331)
- Alprenolol inhibits the reaction [ADRB2 results in increased expression of GRK2 protein] (PMID 12198331)
- [Alprenolol co-treated with Cocaine] affects the reaction [HTR2A protein results in increased susceptibility to 4-iodo-2,5-dimethoxyphenylisopropylamine] (PMID 8392199)
- Erlotinib Hydrochloride inhibits the reaction [Alprenolol results in increased phosphorylation of MAPK1 protein] (PMID 18787115)
- Erlotinib Hydrochloride inhibits the reaction [Alprenolol results in increased phosphorylation of MAPK3 protein] (PMID 18787115)
- Alprenolol inhibits the reaction [Clenbuterol results in increased activity of ODC1 protein] (PMID 10353628)
